Cell wall polysaccharide biosynthesis in Haemophilus influenzae (strain ATCC 51907 / DSM 11121 / KW20 / Rd)

Class: Cell wall biogenesis

Member: Probable peptidoglycan L,D-endopeptidase MepK, gene mepK (HI_1665), UniProt P44284, EC 3.4.-.-
  Cofactors: Zn(2+)
  Function: L,D-endopeptidase that cleaves meso-diaminopimelic acid (mDAP)-mDAP cross-links in peptidoglycan. It works in conjunction with other elongation-specific D,D-endopeptidases to make space for efficient incorporation of nascent peptidoglycan strands into the sacculus and thus enable cell wall expansion.
  Evidence for the pathway: by similarity
